beta-D-galactosyl-(1->3)-N-acetyl-beta-D-galactosaminyl-(1->4)-[alpha-N-glycoloylneuraminosyl-(2->3)]-beta-D-galactosyl-(1->3)-N-acetyl-beta-D-galactosaminyl-(1->4)-beta-D-galactosyl-(1->4)-beta-D-glucosyl-(11')-ceramide(1-)

SwissLipids class SLM:000782019.
Parent class: Ganglioside
Formula: C55H89N4O42R2
SMILES: O[C@H]1[C@H]([C@H](O[C@H]([C@@H]1O)O[C@@H]2[C@H](O[C@@H](OC[C@@H]([C@@H](*)O)NC(=O)*)[C@@H]([C@H]2O)O)CO)CO)O[C@H]3[C@@H]([C@H]([C@@H](O)[C@H](O3)CO)O[C@@H]4O[C@@H]([C@@H]([C@@H]([C@H]4O)O[C@]5(O[C@]([C@@H]([C@H](C5)O)NC(CO)=O)([C@@H]([C@@H](CO)O)O)[H])C([O-])=O)O[C@H]6[C@@H]([C@H]([C@@H](O)[C@H](O6)CO)O[C@H]7[C@@H]([C@@H](O)[C@H]([C@H](O7)CO)O)O)NC(C)=O)CO)NC(C)=O
ChEBI: CHEBI:141982
Subclasses: Ganglioside GalGalNAc-GM1b(NeuGc)(d18:1(4E)); Ganglioside GalGalNAc-GM1b(NeuGc)(d18:0); Ganglioside GalGalNAc-GM1b(NeuGc)(t18:0); Ganglioside GalGalNAc-GM1b(NeuGc)(d20:0); Ganglioside GalGalNAc-GM1b(NeuGc)(d20:1(4E))